Reaction: docosahexaenoate,[reduced NADPH---hemoprotein reductase]:oxygen oxidoreductase (22-hydroxydocosahexaenoate forming)
KEGG reaction R10795

[Equation]
(4Z,7Z,10Z,13Z,16Z,19Z)-Docosahexaenoic acid + [Reduced NADPH---hemoprotein reductase] + Oxygen <=> 22-Hydroxydocosahexaenoate + [Oxidized NADPH---hemoprotein reductase] + H2O

[Compounds]
H2O (C00001, H2O)
Oxygen (C00007, O2)
[Reduced NADPH---hemoprotein reductase] (C03024)
[Oxidized NADPH---hemoprotein reductase] (C03161)
(4Z,7Z,10Z,13Z,16Z,19Z)-Docosahexaenoic acid (C06429, C22H32O2)
22-Hydroxydocosahexaenoate (C20855, C22H32O3)

[Substrate-product pairs]
(4Z,7Z,10Z,13Z,16Z,19Z)-Docosahexaenoic acid / 22-Hydroxydocosahexaenoate (RC00797)

[Enzymes]
docosahexaenoic acid omega-hydroxylase (EC 1.14.14.79)
docosahexaenoic acid omega-hydroxylase (EC 1.14.13.199)

[Cross-references]
RHEA: 40158
